Insulin receptor substrate 1 with Phosphorylation (Insulin receptor substrate 1, IRS1, UniProt P35568)

Organism: Homo sapiens
Cofactors: Phosphate

Reactions it takes part in:
Phosphatidylinositol 4,5-bisphosphate 3-kinase + Insulin receptor substrate 1 with Phosphorylation + Insulin receptor substrate 2 with Phosphorylation => Phosphatidylinositol 4,5-bisphosphate 3-kinase complex
Insulin receptor substrate 1 with Phosphorylation + SHC-transforming protein 1 with phosphorylation + Growth factor receptor-bound protein 2 => GRB2-IRS-SHC complex
Insulin receptor substrate 1 => Insulin receptor substrate 1 with Phosphorylation; catalysed by Insulin receptor